HMGB1: innate immunity interactions
Curated in InnateDB. Organism: Homo sapiens.

- CDK2 physically associates with HMGB1 (physical association). coimmunoprecipitation, embryonic stem cell line, PMID 21319273
- HMGB1 physically associates with FCER1A promoter (physical association). chromatin immunoprecipitation assay, basophil, peripheral blood, PMID 18523286